Increase, Regenerative cell proliferation (hepatocytes) leads to Increase, Preneoplastic foci (hepatocytes)
Key event relationship 789, AOP-Wiki
Upstream event: Increase, Regenerative cell proliferation (hepatocytes)
Downstream event: Increase, Preneoplastic foci (hepatocytes)

Part of:
- Chronic cytotoxicity leading to hepatocellular adenomas and carcinomas (in mouse and rat) (AOP 118)

Description:
Sustained regenerative cell proliferation of hepatocytes directly leads to preneoplastic hepatocyte foci.